# CRL4- DET1-COP1 E3 ubiquitin ligase complex, CUL4A variant
Organism: Homo sapiens
Complex Portal accession: CPX-26758
Also called: (CRL4)DCAF13 complex; DCX DET1-COP1 ubiquitin ligase complex
Assembly: Heterohexamer

E3 ubiquitin ligase which catalyzes the transfer of ubiquitin from an E2 enzyme to a substrate bound to a substrate receptor DCAF13. The complex is active in controlling ubiquitination of transcription factors involved in neurological, metabolic, and immune cell development including including TP53 (P04637), JUN (P05412), and members of the ETS, and C/EBP families

Properties: The cullin protein (CUL4A/B) acts as an assembly factor that provides a scaffold for assembly of a RING box-domain protein (RBX1), the adaptor protein (DDB1) and a substrate receptor known as a DCAFs (DDB1 and Cullin4-Associated Factor) recruited by DDB1 which in turn recognize specific substrate proteins for ubiquitination. DDB1 uses one of its three beta-propeller domains to anchor to the N-terminal region of CUL4 whilst the other two form an interwoven double-propeller U-shaped fold which provide a binding surface for DCAF proteins. DET1 serves as the DCAF, connecting COP1 to the DDB1-DDA1-DET1 module and the Ube2e family E2s enzymes. COP1 substrate binding may induce conformational change within the assembly, enabling engagement of additional E2 enzymes via RBX1 to promote polyubiquitination.

Gene Ontology: regulation of gene expression (GO:0010468); Cul4A-RING E3 ubiquitin ligase complex (GO:0031464); ubiquitin protein ligase activity (GO:0061630); ubiquitin binding (GO:0043130)

Components:
RBX1 (E3 ubiquitin-protein ligase RBX1, UniProt P62877), 1 copy
CUL4A (Cullin-4A, UniProt Q13619), 1 copy
DDB1 (DNA damage-binding protein 1, UniProt Q16531), 1 copy
DET1 (DET1 homolog, UniProt Q7L5Y6)
COP1 (E3 ubiquitin-protein ligase COP1, UniProt Q8NHY2)
DDA1 (DET1- and DDB1-associated protein 1, UniProt Q9BW61), 1 copy

EC: 2.3.2.27
Reactome: R-HSA-976149
PDB structures: 9LTL
Evidence: biological system reconstruction evidence based on inference from background scientific knowledge used in manual assertion (ECO:0005547)
References: PMID 41540009, PMID 40009677